MNXR130680: beta-glucosidase

Reaction: 4-nitrophenyl alpha-L-arabinoside + H2O = H(+) + 4-nitrophenol + alpha-L-arabinopyanose
Mass and charge balanced.
Compounds:
- 4-nitrophenyl alpha-L-arabinoside (MNXM166453; chebi:90133), C11H13NO7, charge 0, SMILES O=[N+]([O-])C1=CC=C(O[C@@H]2OC[C@H](O)[C@H](O)[C@H]2O)C=C1
- H2O (WATER; mnx:WATER), H2O, charge 0, SMILES [H]O[H]
- H(+) (MNXM1; mnx:PROTON), H, charge 1, SMILES [H+]
- 4-nitrophenol (MNXM526; chebi:57917), C6H4NO3, charge -1, SMILES O=[N+]([O-])C1=CC=C([O-])C=C1
- alpha-L-arabinopyanose (MNXM735720; chebi:46987), C5H10O5, charge 0, SMILES O[C@@H]1[C@@H](O)[C@@H](O)CO[C@H]1O
EC numbers: 3.2.1.21 (beta-glucosidase); 3.2.1.23 (beta-galactosidase); 3.2.1.37 (xylan 1,4-beta-xylosidase); 3.2.1.55 (non-reducing end alpha-L-arabinofuranosidase)

The same reaction in each source database:
- SABIO-RK 11650: H2O + 4-Nitrophenyl-alpha-L-arabinopyranoside = alpha-L-Arabinose + p-Nitrophenol
